Relations of Homo sapiens TSPAN17 in Comparative Toxicogenomics Database, through Pathway Commons

TSPAN17 is affected by acrylamide [PMID 32763439]; aristolochic acid A [PMID 33212167]; cisplatin [PMID 27594783]; doxorubicin [PMID 29803840]; leflunomide [PMID 28988120]; nickel sulfate [PMID 22714537]; paracetamol [PMID 26690555]; sunitinib [PMID 31533062]; valproic acid [PMID 25979313, 29154799].